DHX16: pathway-derived functional interactions
Reactome functional interaction network. Organism: Homo sapiens.

- DHX16 acts on [catalysis, same complex, shared input] CWC25, DHX38.
- DHX16 acts on [catalysis, shared input] CASC3, DHX35, GPATCH1, MAGOH, MAGOHB, NSRP1, PPIG, PPIL4, PPWD1, RBM8A, SYF2, UPF3B, WDR70, YJU2.
- DHX16 is acted on by [catalysis, same complex, shared input] ACIN1, ALYREF, BUD13, CDC40, CHERP, DDX23, DDX39B, DDX42, DDX46, DDX5, DHX15, DHX9, EFTUD2, FUS, GTF2F1, GTF2F2, HNRNPA1, HNRNPA2B1, HNRNPA3, HNRNPC, HNRNPD, HNRNPF, HNRNPH1, HNRNPH2, HNRNPK, HNRNPL, HNRNPM, HNRNPR, HNRNPU, MFAP1, MTREX, NCBP1, NCBP2, PCBP1, PCBP2, PHF5A, PNN, POLR2A, POLR2B, POLR2C, POLR2D, POLR2E, POLR2F, POLR2G, POLR2H, POLR2I, POLR2J, POLR2K, POLR2L, PQBP1, PRPF6, PRPF8, PTBP1, PUF60, RBM10, RBM17, RBMX, RBMX2, RNPS1, SAP18, SF3A1, SF3A2, SF3A3, SF3B1, SF3B2, SF3B3, SF3B4, SF3B5, SF3B6, SMNDC1, SNIP1, SNRNP200, SNRNP40, SNRPA1, SNRPB, SNRPB2, SNRPD1, SNRPD2, SNRPD3, SNRPE, SNRPF, SNRPG, SNRPN, SRRM1, SRRM2, SRRT, SRSF1, SRSF10, SRSF11, SRSF12, SRSF2, SRSF3, SRSF4, SRSF5, SRSF6, SRSF7, SRSF8, SRSF9, TRA2B, TXNL4A, U2AF1, U2AF1L4, U2AF2, U2SURP, WBP11, YBX1.
- DHX16 is acted on by [catalysis, shared input] IK, PRPF38A, SMU1, TCERG1, UBL5, WBP4, ZMAT2.
- DHX16 is functionally linked, without direction, to [same complex, shared input] AQR, BCAS2, BUD31, CCDC12, CDC5L, CRNKL1, CTNNBL1, CWC15, CWC22, CWC27, EIF4A3, GPKOW, HSPA8, ISY1, PLRG1, PPIE, PPIL1, PPIL2, PPIL3, PRCC, PRPF19, RBM22, RNF113A, SNW1, XAB2, ZNF830.
- DHX16 is functionally linked, without direction, to [same complex] CCAR1, CD2BP2, CLP1, CPSF1, CPSF2, CPSF3, CPSF4, CPSF6, CPSF7, CSTF1, CSTF2, CSTF2T, CSTF3, DNAJC8, ELAVL1, ELAVL2, FIP1L1, HNRNPA0, HNRNPUL1, NUDT21, PABPN1, PAPOLA, PCF11, RBM5, SUGP1, SYMPK, WDR33.